Organism: Mus musculus
Source: PhosphoSitePlus regulatory sites

Modified sites with a known effect (4):
- S148 phosphorylation: EAPVRSDsEMSASVS | function: molecular association, regulation; ubiquitination | process: apoptosis, inhibited | protein binding: BTRC (induced) | note: phosphorylation of S148/S168 causes ubiquitination of IkB-alpha. | PMID 21606193
- S168 phosphorylation: RGEDDSVsPGGARVP | function: molecular association, regulation; ubiquitination | process: apoptosis, inhibited | protein binding: BTRC (induced) | note: phosphorylation of S148/S168 causes ubiquitination of IkB-alpha. | PMID 21606193
- K260 ubiquitylation: WFQNRRYkTKRRQMA | domain Homeodomain | function: molecular association, regulation | process: apoptosis, inhibited | protein binding: IKKG (induced) | note: ubiquitination-dependent interaction with IKKG (aka NEMO) promotes formation of the complex NKX3.2-IKKG(NEMO)-IKKB | PMID 21606193
- K262 ubiquitylation: QNRRYKTkRRQMAAD | domain Homeodomain | function: molecular association, regulation | process: apoptosis, inhibited | protein binding: IKKG (induced) | note: ubiquitination-dependent interaction with IKKG (aka NEMO) promotes formation of the complex NKX3.2-IKKG(NEMO)-IKKB | PMID 21606193

Protein: Nkx3-2 (NK3 homeobox 2)
Protein type: Cell development/differentiation; DNA-binding; Transcription factor
UniProt: P97503
